Alpha-Hydroxyisocaproic Acid Decreases Protein Synthesis but Attenuates TNFA/IFNG Co-Exposure-Induced Protein Degradation and Myotube Atrophy via Suppression of iNOS and IL-6 in Murine C2C12 Myotube
α-Hydroxyisocaproic Acid Decreases Protein Synthesis but Attenuates TNFα/IFNγ Co-Exposure-Induced Protein Degradation and Myotube Atrophy via Suppression of iNOS and IL-6 in Murine C2C12 Myotube. Koichiro Sumi, et al. Nutrients. 2021 Jul;13(7):2391. PMC8308709, F3

Schematic diagram of the HICA pretreatment effects on myotube atrophy under cachexic conditions. TNFα/IFNγ co-exposure increases NF-κB and STAT3 phosphorylation and, thus, accelerates the translocation of these molecules to the nucleus, resulting in the increasing transcription of their targets. Acute inflammatory proteins such as iNOS, IL-6, and atrogin-1 are increased directly or indirectly by NF-κB and STAT3 activation. These acute inflammatory proteins cause decreases of protein synthesis and increases of protein breakdown via the ubiquitin–proteasome system. As a result, the net balance of protein anabolism and catabolism becomes negative, leading to myotube atrophy. Moreover, iNOS overexpression should produce enough NO to enhance the oxidative stress. The HICA pretreatment cannot attenuate the NF-κB and STAT3 phosphorylation induced by cytokine exposure, although it activates the AMPK pathway. However, the HICA effect, which involves low basal protein synthesis via the inactivation of ERK signaling and activation of p38 MAPK and AMPK signaling should inhibit the translation of acute inflammatory proteins from their mRNA. Additionally, the HICA pretreated myotubes may experience resistance to stress via activation of the p38MAPK pathway, leading to a resistance to NO-induced oxidative stress. As a result, myotube atrophy induced by HICA pretreatment under the cachexia condition is caused via a mechanism that does not involve a direct impact on the NF-κB and/or STAT3 pathways.
